MNXR134733: reaction in the MetaNetX namespace

Reaction: Premithramycinone + dTDP-beta-D-olivose = Premithramycin A1 + dTDP
Not balanced or not checked.
Compounds:
- Premithramycinone (MNXM1370634; seedM:cpd09136), C21H17O9, charge -1, SMILES CO[C@@H]1C(=O)C(C(C)=O)=C([O-])[C@@]2(O)C(=O)C3=C(C=C4C=C(O)C=C(O)C4=C3O)C[C@@H]12
- dTDP-beta-D-olivose (MNXM5729; seedM:cpd09196)
- Premithramycin A1 (MNXM1370636; seedM:cpd09137), C27H27O12, charge -1, SMILES CO[C@@H]1C(=O)C(C(C)=O)=C([O-])[C@@]2(O[C@H]3C[C@@H](O)[C@H](O)[C@@H](C)O3)C(=O)C3=C(C=C4C=C(O)C=C(O)C4=C3O)C[C@@H]12
- dTDP (MNXM152; chebi:58369), C10H13N2O11P2, charge -3, SMILES CC1=CN([C@H]2C[C@H](O)[C@@H](COP(=O)([O-])OP(=O)([O-])[O-])O2)C(=O)NC1=O

The same reaction in each source database:
- ModelSEED rxn04548: Premithramycinone + dTDP-beta-D-olivose = dTDP + Premithramycin A1
